MNXR104165: Heparin-glucosamine 3-O-sulfotransferase

Reaction: adenosine 3',5'-bisphosphate + Heparan sulfate, precursor 14 = 3'-phosphoadenylyl sulfate + Heparan sulfate, precursor 13
Not balanced or not checked.
Compounds:
- adenosine 3',5'-bisphosphate (MNXM1103458; chebi:58343), C10H11N5O10P2, charge -4, SMILES NC1=NC=NC2=C1N=CN2[C@@H]1O[C@H](COP(=O)([O-])[O-])[C@@H](OP(=O)([O-])[O-])[C@H]1O
- Heparan sulfate, precursor 14 (MNXM11784; biggM:hs_pre14)
- 3'-phosphoadenylyl sulfate (MNXM1104555; chebi:58339), C10H11N5O13P2S, charge -4, SMILES NC1=NC=NC2=C1N=CN2[C@@H]1O[C@H](COP(=O)([O-])OS(=O)(=O)[O-])[C@@H](OP(=O)([O-])[O-])[C@H]1O
- Heparan sulfate, precursor 13 (MNXM11783; biggM:hs_pre13)

The same reaction in each source database:
- BiGG S3T1g (Heparin-glucosamine 3-O-sulfotransferase): H+ + Heparan sulfate, precursor 14 + Adenosine 3',5'-bisphosphate = Heparan sulfate, precursor 13 + 3'-Phosphoadenylyl sulfate
